Data on one enzyme class from the literature (BRENDA) (part 4 of 8)
Reaction: Cleavage of gelatin types I and V and collagen types IV and V

Zhao, X.; Town, J.R.; Li, F.; Zhang, X.; Cockcroft, D.W.; Gordon, J.R. ELR-CXC chemokine receptor antagonism targets inflammatory responses at multiple levels (2009), J. Immunol., 182, 3213-3222.
Organisms: Homo sapiens
Substrates and products: Gelatin + H2O -> ?
Source tissue: bronchoalveolar lavage fluid
Molecular weight: 92000 Da (SDS-PAGE)

Bilousova, T.V.; Dansie, L.; Ngo, M.; Aye, J.; Charles, J.R.; Ethell, D.W.; Ethell, I.M. Minocycline promotes dendritic spine maturation and improves behavioural performance in the fragile X mouse model (2009), J. Med. Genet., 46, 94-102.
Organisms: Mus musculus
Substrates and products: Gelatin + H2O -> ?
Inhibitors (-): minocycline (0.02 mM minocycline displays inhibitory action on MMP-9 expression and activity)
Source tissue: hippocampus; neuron

De Stefano, D.; Nicolaus, G.; Maiuri, M.C.; Cipolletta, D.; Galluzzi, L.; Cinelli, M.P.; Tajana, G.; Iuvone, T.; Carnuccio, R. NF-kappaB blockade upregulates Bax, TSP-1, and TSP-2 expression in rat granulation tissue (2009), J. Mol. Med., 87, 481-492.
Organisms: Rattus norvegicus

Chung, I.M.; Ahmad, A.; Ali, M.; Lee, O.K.; Kim, M.Y.; Kim, J.H.; Yoon, D.Y.; Peebles, C.A.; San, K.Y. Flavonoid glucosides from the hairy roots of Catharanthus roseus (2009), J. Nat. Prod., 72, 613-620.
Organisms: Homo sapiens
Substrates and products: Gelatin + H2O -> ?
Inhibitors (-): 3',4'-di-O-methylbutin-7-O-[(6''->1''')-3''',11'''-dimethyl-7'''-methylenedodeca-3''',10'''-dienyl]-beta-D-glucopyranoside (0.0065-0.0259 mM suppresses MMP-9 activity in lipopolysaccharide-stimulated human monocytic cells without cytotoxicity); 3',4'-di-O-methylquercetin-7-O-[(4''->13''')-2''',6''',10''',14'''-tetramethylhexadec-13'''-ol-14'''-enyl]-beta-D-glucopyranoside (0.0065-0.0259 mM suppresses MMP-9 activity in lipopolysaccharide-stimulated human monocytic cells without cytotoxicity); 4'-O-methylbutin-7-O-[(6->1''')-3''',11'''-dimethyl-7'''-hydroxymethylenedodecanyl]-beta-D-glucopyranoside (0.0065-0.0259 mM suppresses MMP-9 activity in lipopolysaccharide-stimulated human monocytic cells without cytotoxicity); 4'-O-methylkaempferol-3-O-[(4''->13''')-2''',6''',10''',14'''-tetramethylhexadecan-13'''-olyl]-beta-D-glucopyranoside (0.0065-0.0259 mM suppresses MMP-9 activity in lipopolysaccharide-stimulated human monocytic cells without cytotoxicity)
Source tissue: THP-1 cell

Santra, M.; Santra, S.; Roberts, C.; Zhang, R.L.; Chopp, M. Doublecortin induces mitotic microtubule catastrophe and inhibits glioma cell invasion (2009), J. Neurochem., 108, 231-245.
Organisms: Homo sapiens
Substrates and products: Gelatin + H2O -> ?
Inhibitors (-): doublecortin synthesis suppresses the expression and activation of MMP9
Source tissue: U-87MG cell

Castillo, J.; Alvarez-Sabin, J.; Martinez-Vila, E.; Montaner, J.; Sobrino, T.; Vivancos, J.; Vivancos, J. Inflammation markers and prediction of post-stroke vascular disease recurrence: the MITICO study (2009), J. Neurol., 256, 217-224.
Organisms: Homo sapiens
Source tissue: blood plasma

Kwon, I.; Kim, E.H.; del Zoppo, G.J.; Heo, J.H. Ultrastructural and temporal changes of the microvascular basement membrane and astrocyte interface following focal cerebral ischemia (2009), J. Neurosci. Res., 87, 668-676.
Organisms: Rattus norvegicus
Source tissue: brain

Dai, J.P.; Chen, J.; Bei, Y.F.; Han, B.X.; Wang, S. Influence of borneol on primary mice oral fibroblasts: a penetration enhancer may be used in oral submucous fibrosis (2009), J. Oral Pathol. Med., 38, 276-281.
Organisms: Mus musculus
Inhibitors (-): borneol has no influence on MMP-9 activity
Source tissue: fibroblast
Molecular weight: 92000 Da (SDS-PAGE)

Dai, J.; Louedec, L.; Philippe, M.; Michel, J.B.; Houard, X. Effect of blocking platelet activation with AZD6140 on development of abdominal aortic aneurysm in a rat aneurysmal model (2009), J. Vasc. Surg., 49, 719-727.
Organisms: Rattus norvegicus
Inhibitors (-): AZD-6140
Source tissue: aorta

Poyer, F.; Coquerel, B.; Pegahi, R.; Cazin, L.; Norris, V.; Vannier, J.P.; Lamacz, M. Secretion of MMP-2 and MMP-9 induced by VEGF autocrine loop correlates with clinical features in childhood acute lymphoblastic leukemia (2009), Leuk. Res., 33, 407-417.
Organisms: Homo sapiens
Substrates and products: collagen type V + H2O -> ?
Activators (+): several members of the vascular endothelial growth factor family and the three vascular endothelial growth factor receptors are responsible for secretion of MMP-9 via an autocrine loop
Source tissue: acute lymphoblastic leukemia cell

Sen, T.; Moulik, S.; Dutta, A.; Choudhury, P.R.; Banerji, A.; Das, S.; Roy, M.; Chatterjee, A. Multifunctional effect of epigallocatechin-3-gallate (EGCG) in downregulation of gelatinase-A (MMP-2) in human breast cancer cell line MCF-7 (2009), Life Sci., 84, 194-204.
Organisms: Homo sapiens
Source tissue: HT-1080 cell; MCF-7 cell
Molecular weight: 92000 Da (SDS-PAGE)
Purification: gelatin Sepharose 4B bead chromatography

Solakivi, T.; Kunnas, T.; Kaerkkaeinen, S.; Jaakkola, O.; Nikkari, S.T. Arachidonic acid increases matrix metalloproteinase 9 secretion and expression in human monocytic MonoMac 6 cells (2009), Lipids Health Dis., 8, 11.
Organisms: Homo sapiens
Substrates and products: Gelatin + H2O -> ?
Activators (+): 0.001-0.04 mM arachidonic acid increases matrix metalloproteinase 9 secretion and expression at the mRNA level; eicosapentaenoic acid, docosapentaenoic acid or docosahexaenoic acid by themselves have no effect on MMP-9 secretion; phorbol 12-myristate 13-acetate (the effect of phorbol 12-myristate 13-acetate (1.3 nM), a known activator of MMP-9 secretion, is about 10fold greater than that of 0.01 mM arachidonic acid. Addition of 0.001 mM and 0.01 mM arachidonic acid, eicosapentaenoic acid or docosapentaenoic acid along with phorbol 12-myristate 13-acetate does not affect MMP-9 production.)
Source tissue: Mono-Mac-6 cell; monocyte

Cheng, Y.C.; Chen, L.M.; Chang, M.H.; Chen, W.K.; Tsai, F.J.; Tsai, C.H.; Lai, T.Y.; Kuo, W.W.; Huang, C.Y.; Liu, C.J. Lipopolysaccharide upregulates uPA, MMP-2 and MMP-9 via ERK1/2 signaling in H9c2 cardiomyoblast cells (2009), Mol. Cell. Biochem., 325, 15-23.
Organisms: Rattus norvegicus
Substrates and products: Gelatin + H2O -> ?
Activators (+): lipopolysaccharide (lipopolysaccharide challenge (0.001 mg/ml) increases the protein level of MMP-9 and induces the activity of MMP-9 in H9c2 cardiomyoblasts through ERK1/2 signaling pathway)
Source tissue: cardiomyoblast; H9c2 cell; myocardium

Leung, J.C.; Chan, L.Y.; Tam, K.Y.; Tang, S.C.; Lam, M.F.; Cheng, A.S.; Chu, K.M.; Lai, K.N. Regulation of CCN2/CTGF and related cytokines in cultured peritoneal cells under conditions simulating peritoneal dialysis (2009), Nephrol. Dial. Transplant., 24, 458-469.
Organisms: Homo sapiens
Activators (+): the MMP-9 mRNA expression is inducible by vascular endothelial growth factor
Source tissue: EAhy 926 cell; endothelial cell; fibroblast; peritoneal mesothelium; peritoneum

Ranasinghe, H.S.; Williams, C.E.; Christophidis, L.J.; Mitchell, M.D.; Fraser, M.; Scheepens, A. Proteolytic activity during cortical development is distinct from that involved in hypoxic ischemic injury (2009), Neuroscience, 158, 732-744.
Organisms: Rattus norvegicus
Source tissue: brain cortex; hippocampus; neuron; perivascular astrocyte
Molecular weight: 87000 Da (active form of MMP-9); 92000 Da (gelatinolytic activity of MMP-9 is observed at two molecular weights, 150000 Da and 92000 Da, the 92000 Da form corresponds to the MMP-9 pro form); 150000 Da (gelatinolytic activity of MMP-9 is observed at two molecular weights, 150000 Da and 92000 Da, the 150000 Da band represents a complex of MMP-9 with itself, other matrix metallproteinases, or other molecules such as TIMPs or inflammatory molecules)

Roomi, M.W.; Monterrey, J.C.; Kalinovsky, T.; Rath, M.; Niedzwiecki, A. Distinct patterns of matrix metalloproteinase-2 and -9 expression in normal human cell lines (2009), Oncol. Rep., 21, 821-826.
Organisms: Homo sapiens
Activators (+): treatment with phorbol 12-myristate 13-acetate (100 ng/ml) induces MMP-9 expression in glandular epithelia, supportive connective tissue, and muscle tissue cell lines
Source tissue: aortic smooth muscle; bronchial smooth muscle; chondrocyte; glandular epithelium; hepatocyte; keratinocyte; muscle; osteoblast; renal parenchyma; skeletal muscle; stromal cell (stromal cells are the major source of MMP-9); supportive connective tissue; uterine smooth muscle
Molecular weight: 94000 Da

Acera, A.; Rocha, G.; Vecino, E.; Lema, I.; Duran, J.A. Inflammatory markers in the tears of patients with ocular surface disease (2008), Ophthalmic Res., 40, 315-321.
Organisms: Homo sapiens
Substrates and products: Gelatin + H2O -> ?
Source tissue: tear
Molecular weight: 92000 Da (proenzyme MMP-9)
Application: medicine (MMP-9 is an inflammatory marker in the tears of patients with ocular surface disease, pro-MMP-9 levels are significantly elevated in blepharitis, in allergic eye disease, in dry eye, and in conjunctivochalasis in comparison to controls)

Vairaktaris, E.; Serefoglou, Z.; Avgoustidis, D.; Yapijakis, C.; Critselis, E.; Vylliotis, A.; Spyridonidou, S.; Derka, S.; Vassiliou, S.; Nkenke, E.; Patsouris, E. Gene polymorphisms related to angiogenesis, inflammation and thrombosis that influence risk for oral cancer (2009), Oral Oncol., 45, 247-253.
Organisms: Homo sapiens
Application: medicine (MMP-9 genotype polymorphisms are primary predictors for oral squamous cell carcinoma risk)

Carneiro, E.; Menezes, R.; Garlet, G.P.; Garcia, R.B.; Bramante, C.M.; Figueira, R.; Sogayar, M.; Granjeiro, J.M. Expression analysis of matrix metalloproteinase-9 in epithelialized and nonepithelialized apical periodontitis lesions (2009), Oral Surg. Oral Med. Oral Pathol. Oral Radiol. Endod., 107, 127-132.
Organisms: Homo sapiens
Source tissue: culture condition:CD68+ cell; lymphocyte (polymorphonuclear lymphocytes); macrophage (polymorphonuclear macrophages); neutrophil (polymorphonuclear neutrophils); periodontal ligament (periapical ligament)
Application: medicine (higher levels of MMP-9 mRNA expression in the apical periodontitis when compared to healthy periapical ligaments, suggest that MMP-9 can be directly involved in tissue remodeling/destruction during lesion development)

Lee, J.I.; Jin, B.H.; Kim, M.A.; Yoon, H.J.; Hong, S.P.; Hong, S.D. Prognostic significance of CXCR-4 expression in oral squamous cell carcinoma (2009), Oral Surg. Oral Med. Oral Pathol. Oral Radiol. Endod., 107, 678-684.
Organisms: Homo sapiens
Source tissue: oral squamous cell carcinoma cell
Application: medicine (MMP-9 expression positively correlates with prognosis of oral squamous cell carcinoma)

Baba, H.; Ohtsuka, Y.; Fujii, T.; Haruna, H.; Nagata, S.; Kobayashi, H.; Yamataka, A.; Shimizu, T.; Miyano, T.; Yamashiro, Y. Immunological investigation of the hepatic tissue from infants with biliary atresia (2009), Pediatr. Surg. Int., 25, 157-162.
Organisms: Homo sapiens
Activators (+): matrix metalloproteinase 3 (converts inactive pro-MMP-9 to active MMP-9)
Inhibitors (-): TIMP-1 (major inhibitor of MMP-9)
Source tissue: liver
Application: medicine (the expression of the mRNA of MMP-9 is not significantly elevated with the progression of biliary-associated liver fibrosis)

Seeger, F.H.; Chen, L.; Spyridopoulos, I.; Altschmied, J.; Aicher, A.; Haendeler, J. Downregulation of ETS rescues diabetes-induced reduction of endothelial progenitor cells (2009), PLoS ONE, 4, e4529.
Organisms: Homo sapiens, Mus musculus
Inhibitors (-): downregulation of E26 transformation-specific DNA binding domain transcription factors suppresses the non-endothelial E26 transformation-specific DNA binding domain-target gene MMP9 [Homo sapiens, Mus musculus]
Source tissue: mononuclear cell [Mus musculus, Homo sapiens]

Higashimoto, Y.; Iwata, T.; Okada, M.; Satoh, H.; Fukuda, K.; Tohda, Y. Serum biomarkers as predictors of lung function decline in chronic obstructive pulmonary disease (2009), Respir. Med., 103, 1231-1238.
Organisms: Homo sapiens
Source tissue: serum
Application: medicine (serum MMP-9 level is related to FEV1 decline)

Barlas, I.O.; Sezgin, M.; Erdal, M.E.; Sahin, G.; Ankarali, H.C.; Altintas, Z.M.; Tuerkmen, E. Association of (-1,607) 1G/2G polymorphism of matrix metalloproteinase-1 gene with knee osteoarthritis in the Turkish population (knee osteoarthritis and MMPs gene polymorphisms) (2009), Rheumatol. Int., 29, 383-388.
Organisms: Homo sapiens
Application: medicine (the functional polymorphism C1562T in the promoter of matrix metalloproteinase-9 gene is associated with susceptibility to knee osteoarthritis in the Turkish population)

Borthwick, L.A.; Parker, S.M.; Brougham, K.A.; Johnson, G.E.; Gorowiec, M.R.; Ward, C.; Lordan, J.; Corris, P.; Kirby, J.A.; Fisher, A.J. Epithelial to mesenchymal transition (EMT) and airway remodelling after human lung transplantation (2009), Thorax, 64, 770-777.
Organisms: Homo sapiens
Activators (+): cells treated with more than 1 ng/ml of tissue growth factor-beta1 secrete pro-MMP-9 in a dose dependant manner, addition of 20 ng/ml of tissue necrosis factor-alpha further upregulates pro-MMP-9 expression
Source tissue: bronchial epithelial cell (primary cell); primary cell (primary bronchial epithelial cell)

Yeh, M.H.; Kao, S.T.; Hung, C.M.; Liu, C.J.; Lee, K.H.; Yeh, C.C. Hesperidin inhibited acetaldehyde-induced matrix metalloproteinase-9 gene expression in human hepatocellular carcinoma cells (2009), Toxicol. Lett., 184, 204-210.
Organisms: Homo sapiens
Activators (+): MMP-9 expression is increased after a 16 h acetaldehyde treatment (0.1 mM)
Inhibitors (-): hesperidin inhibits the secreted and cytosolic MMP-9 forms in HepG2 cells through the inhibition of nuclear factor-kappaB and AP-1
Localisation: cytosol
Source tissue: Hep-G2 cell; hepatoma cell

Meng, D.; Lv, D.D.; Zhuang, X.; Sun, H.; Fan, L.; Shi, X.L.; Fang, J. Benzo[a]pyrene induces expression of matrix metalloproteinases and cell migration and invasion of vascular smooth muscle cells (2009), Toxicol. Lett., 184, 44-49.
Organisms: Rattus norvegicus
Activators (+): benzo[a]pyrene increases the mRNA level of matrix metalloproteinase 9
Inhibitors (-): GM6001
Source tissue: vascular smooth muscle cell

Sander, A.L.; Henrich, D.; Muth, C.M.; Marzi, I.; Barker, J.H.; Frank, J.M. In vivo effect of hyperbaric oxygen on wound angiogenesis and epithelialization (2009), Wound Repair Regen., 17, 179-184.
Organisms: Mus musculus
Substrates and products: collagen type IV + H2O -> ?
Activators (+): MMP-9 is significantly upregulated on day 2 after wounding in the impaired healing (macrophage depleted) animals that receive hyperbaric oxygen treatment as compared with impaired healing animals that does not receive hyperbaric oxygen treatment
Source tissue: skin

Romana-Souza, B.; Santos, J.S.; Monte-Alto-Costa, A. Beta-1 and beta-2, but not alpha-1 and alpha-2, adrenoceptor blockade delays rat cutaneous wound healing (2009), Wound Repair Regen., 17, 230-239.
Organisms: Rattus norvegicus
Substrates and products: Gelatin + H2O -> ?
Source tissue: skin
Molecular weight: 82000 Da (active enzyme, gelatin zymography); 92000 Da (proenzyme, gelatin zymography)

Yanti, H.K.; Lee, M.; Kim, D.; Hwang, J.K. Inhibitory effect of panduratin A on c-Jun N-terminal kinase and activator protein-1 signaling involved in Porphyromonas gingivalis supernatant-stimulated matrix metalloproteinase-9 expression in human oral epidermoid cells (2009), Biol. Pharm. Bull., 32, 1770-1775.
Organisms: Homo sapiens
Substrates and products: Gelatin + H2O -> ?
Expression: down-regulated (0.025 mM panduratin A markedly down-regulates MMP-9 expression); up-regulated (exposure of KB cells to Porphyromonas gingivalis supernatant (10% v/v) up-regulates the expression of MMP-9 protein and gene, the JNK inhibitor SP600125 (0.02 mM) significantly attenuates MMP-9 gene expression in KB cells in response to Porphyromonas gingivalis supernatant. JNK and AP-1 are the major signaling for Porphyromonas gingivalis supernatant-stimulated MMP-9 expression in KB cells)
Source tissue: KB cell
Molecular weight: 92000 Da (SDS-PAGE)

Piao, M.S.; Lee, J.K.; Park, C.S.; Ryu, H.S.; Kim, S.H.; Kim, H.S. Early activation of matrix metalloproteinase-9 is associated with blood-brain barrier disruption after photothrombotic cerebral ischemia in rats (2009), Acta Neurochir. (Wien), 151, 1649-1653.
Organisms: Rattus norvegicus
Function: physiological function (MMP-9 is the key factor involved in blood-brain barrier disruption and subsequent brain injury after photothrombotic cerebral ischemia in rats)
Expression: up-regulated (MMP-9 protein activity is detected as early as 2 h after the focal ischemic insult (focal cerebral ischemia by photothrombosis), it rapidly increases at 6 h after ischemia, and reaches a maximum level 48 h after the ischemic event. Thereafter, the MMP-9 level abruptly decreases and returns to the baseline at 72 h after the insult)

Hamada, T.; Duarte, S.; Tsuchihashi, S.; Busuttil, R.W.; Coito, A.J. Inducible nitric oxide synthase deficiency impairs matrix metalloproteinase-9 activity and disrupts leukocyte migration in hepatic ischemia/reperfusion injury (2009), Am. J. Pathol., 174, 2265-2277.
Organisms: Mus musculus
Natural substrates and products: Fibronectin + H2O -> ?
Function: physiological function (MMP-9 activity induced by iNOS-derived NO leads to detachment of hepatocytes from the extracellular matrix and cell death, in addition to regulating leukocyte migration across extracellular matrix barriers)
Expression: down-regulated (the inability of iNOS-deficient mice to generate iNOS-derived nitric oxide profoundly inhibits MMP-9 activity in livers after ischemia/reperfusion injury, exposure of isolated murine neutrophils and macrophages to exogenous nitric oxide increases MMP-9 activity in both cell types, nitric oxide may activate MMP-9 in leukocytes by either autocrine or paracrine mechanisms)
Source tissue: liver; macrophage; neutrophil

Garg, P.; Vijay-Kumar, M.; Wang, L.; Gewirtz, A.T.; Merlin, D.; Sitaraman, S.V. Matrix metalloproteinase-9-mediated tissue injury overrides the protective effect of matrix metalloproteinase-2 during colitis (2009), Am. J. Physiol. Gastrointest. Liver Physiol., 296, G175-G184.
Organisms: Mus musculus
Natural substrates and products: collagen type IV + H2O -> ?; Gelatin + H2O -> ?
Function: malfunction (MMP-9 knockout mice are resistant to dextran sodium sulfate-, Salmonella typhimurium-, or trinitrobenzene sulfonic acid-induced colitis); physiological function (epithelial-derived MMP-9 is an important mediator of tissue injury in colitis)
Expression: up-regulated (MMP-9 is upregulated during inflammatory bowel disease, MMP-9 activity is highly upregulated in wild type mice treated with dextran sodium sulfate, Salmonella typhimurium, or trinitrobenzene sulfonic acid)
Molecular weight: 104000 Da (gel filtration)

Grierson, C.; Miller, D.; Lapan, P.; Brady, J. Utility of combining MMP-9 ELISA and MMP-9 activity assay data to monitor plasma enzyme specific-activity (2010), Anal. Biochem., 404, 232-234.
Organisms: Homo sapiens
Substrates and products: Gelatin + H2O -> ?
Activators (+): 4-aminophenylmercuric acetate (APMA activation of MMP-9 affects tissue inhibitor of metalloproteinase-1 binding to the enzyme resulting in the loss of natural enzyme inhibition)
Inhibitors (-): Tissue inhibitor of metalloproteinase-1 (exogenous tissue inhibitor of metalloproteinase-1 has a greater inhibitory effect on endogenously active MMP-9 than on 4-aminophenylmercuric acetate-activated MMP-9)
Source tissue: blood plasma
Molecular weight: 65000 Da (4-aminophenylmercuric acetate produces not only the 82000 Da active enzyme but also a C-terminal truncated form of approximately 65000 Da with activity comparable to that of the 82000 Da form); 82000 Da (active enzyme)

Lee, T.Y.; Lee, K.J.; Baik, H.S. Expression of IL-1beta, MMP-9 and TIMP-1 on the pressure side of gingiva under orthodontic loading (2009), Angle Orthod., 79, 733-739.
Organisms: Rattus norvegicus
Expression: up-regulated (orthodontic pressure induces gene transcription MMP-9 in pressure gingival soft tissue)
Source tissue: gingiva

Zyada, M.M. Expression of matrix metalloproteinase-9 and significance of a macrophage assay in eosinophilic granuloma (2009), Ann. Diagn. Pathol., 13, 367-372.
Organisms: Homo sapiens
Expression: up-regulated (there is a highly significant relationship between the expression of MMP-9 and macrophage count in eosinophilic granulomas)
Source tissue: Langerhans cell

Choi, M.S.; Cho, K.S.; Shin, S.M.; Ko, H.M.; Kwon, K.J.; Shin, C.Y.; Ko, K.H. ATP induced microglial cell migration through non-transcriptional activation of matrix metalloproteinase-9 (2010), Arch. Pharm. Res., 33, 257-265.
Organisms: Mus musculus
Substrates and products: Gelatin + H2O -> ?
Activators (+): ATP non-transcriptionally increases MMP-9 activity by activation of P2Y and PI3K, the increased activity of secreted MMP-9 is due to the increased protein secretion, but not by the increased MMP-9 mRNA and protein expression
Inhibitors (-): GM6001 (MMP-9-specific inhibitor); SB-3CT (MMP-9-specific inhibitor)
Source tissue: BV-2 cell; microglial cell

Huang, P.H.; Chen, Y.H.; Wang, C.H.; Chen, J.S.; Tsai, H.Y.; Lin, F.Y.; Lo, W.Y.; Wu, T.C.; Sata, M.; Chen, J.W.; Lin, S.J. Matrix metalloproteinase-9 is essential for ischemia-induced neovascularization by modulating bone marrow-derived endothelial progenitor cells (2009), Arterioscler. Thromb. Vasc. Biol., 29, 1179-1184.
Organisms: Mus musculus
Substrates and products: Gelatin + H2O -> ?
Function: malfunction (MMP-9 deficiency impairs ischemia-induced neovascularization, deficiency of MMP-9 reduces endothelial progenitor cell-like cell mobilization, lack of MMP-9 attenuates C-kit-positive bone marrow cell adhesion and migration); physiological function (MMP-9 is essential for ischemia-induced neovascularization by modulating bone marrow-derived endothelial progenitor cells)

Chang, C.J.; Hsu, L.A.; Ko, Y.H.; Chen, P.L.; Chuang, Y.T.; Lin, C.Y.; Liao, C.H.; Pang, J.H. Thrombin regulates matrix metalloproteinase-9 expression in human monocytes (2009), Biochem. Biophys. Res. Commun., 385, 241-246.
Organisms: Homo sapiens
Substrates and products: Gelatin + H2O -> ?
Expression: up-regulated (thrombin stimulation induces MMP-9 secretion of monocytes dose- and time-dependently through activation of extracellular signaling-regulated protein kinase 1/2 and p38. Thrombin up-regulates mRNA and protein levels of MMP-9. NFkappaB activation is necessary for thrombin-induced MMP-9 upregulation in human monocytes. 1,2-bis (aminophenoxy) ethane-N,N,N',N'-tetraacetoxymethyl ester, a Ca2+ chelator, abolishes the thrombin-induced MMP-9 secretion)
Source tissue: monocyte

Jung, S.K.; Lee, K.W.; Kim, H.Y.; Oh, M.H.; Byun, S.; Lim, S.H.; Heo, Y.S.; Kang, N.J.; Bode, A.M.; Dong, Z.; Lee, H.J. Myricetin suppresses UVB-induced wrinkle formation and MMP-9 expression by inhibiting Raf (2010), Biochem. Pharmacol., 79, 1455-1461.
Organisms: Mus musculus
Substrates and products: Gelatin + H2O -> ?
Expression: down-regulated (myricetin, i.e. 3,3',4',5,5',7-hexahydroxyflavone, suppresses UVB-induced MMP-9 expression through the suppression of Raf kinase activity)
Source tissue: skin

Gessi, S.; Sacchetto, V.; Fogli, E.; Merighi, S.; Varani, K.; Baraldi, P.G.; Tabrizi, M.A.; Leung, E.; Maclennan, S.; Borea, P.A. Modulation of metalloproteinase-9 in U87MG glioblastoma cells by A3 adenosine receptors (2010), Biochem. Pharmacol., 79, 1483-1495.
Organisms: Homo sapiens
Substrates and products: Gelatin + H2O -> ?
Expression: up-regulated (A3 receptor stimulation induces an increase of MMP-9 protein levels in cellular extracts of U87MG cells by phosphorylation of extracellular signal-regulated protein kinases, c-Jun N-terminal kinase/stress-activated protein kinase, protein kinase B, and activator protein 1. A3 receptor activation stimulates also an increase of extracellular MMP-9 in the supernatants from U87MG glioblastoma cells)
Source tissue: glioblastoma cell; U-87MG cell
Molecular weight: 78000 Da (active form of MMP-9, SDS-PAGE); 92000 Da (pro-form of MMP-9, SDS-PAGE)

Yanti, H.; Oh, H.I.; Anggakusuma, H.I.; Hwang, J.K. Effects of panduratin A isolated from Kaempferia pandurata ROXB. on the expression of matrix metalloproteinase-9 by porphyromonas gingivalis supernatant-induced KB cells (2009), Biol. Pharm. Bull., 32, 110-115.
Organisms: Homo sapiens
Substrates and products: Gelatin + H2O -> ?
Expression: down-regulated (MMP-9 protein and mRNA levels are decreased up to 43% after treatment with 0.025 mM panduratin A)
Source tissue: KB cell
Molecular weight: 92000 Da (SDS-PAGE)

Xue, J.; Hua, Y.N.; Xie, M.L.; Gu, Z.L. Aspirin inhibits MMP-9 mRNA expression and release via the PPARalpha/gamma and COX-2/mPGES-1-mediated pathways in macrophages derived from THP-1 cells (2010), Biomed. Pharmacother., 64, 118-123.
Organisms: Homo sapiens
Substrates and products: Gelatin + H2O -> ?
Expression: down-regulated (after 24 h incubation, 0.05 mg/ml aspirin inhibits MMP-9 mRNA expression by 50%. MMP-9 mRNA expression and release are inhibited by fenofibrate (0.1 mM) and 15d-prostaglandin J2 (0.005 mM)); up-regulated (MMP-9 mRNA expression and release are induced by 0.002 mM prostaglandin E2)
Source tissue: macrophage (macrophages derived from THP-1 cells)

Wang, G.; Guo, Q.; Hossain, M.; Fazio, V.; Zeynalov, E.; Janigro, D.; Mayberg, M.R.; Namura, S. Bone marrow-derived cells are the major source of MMP-9 contributing to blood-brain barrier dysfunction and infarct formation after ischemic stroke in mice (2009), Brain Res., 1294, 183-192.
Organisms: Mus musculus
Substrates and products: Gelatin + H2O -> ?
Function: physiological function (MMP-9 released from bone marrow-derived cells influences the progression of blood-brain barrier disruption in the ischemic brain, bone marrow-derived cell-derived MMP-9 contributes to blood-brain barrier dysfunction during early reperfusion period)
Source tissue: bone marrow (bone marrow-derived cells are the major source of MMP-9 in the ischemic brain)
Molecular weight: 100000 Da (SDS-PAGE)

Tan, M.L.; Choong, P.F.; Dass, C.R. Direct anti-metastatic efficacy by the DNA enzyme Dz13 and downregulated MMP-2, MMP-9 and MT1-MMP in tumours (2010), Cancer Cell Int., 10, 9-9.
Organisms: Homo sapiens
Substrates and products: Gelatin + H2O -> ?
Expression: down-regulated (in sections of ectopic tumors treated with Dz13, MMP-9 is downregulated); up-regulated (Dz13 upregulates the matrix metalloproteinase-9 in cultured tumor cells)
Source tissue: 143B cell; G-292 cell; MDA-MB-231 cell; PC-3 cell; SAOS-2 cell
Molecular weight: 82000 Da (activated form of MMP-9, SDS-PAGE); 92000 Da (inactive form of MMP-9, SDS-PAGE)

Hung, W.C.; Tseng, W.L.; Shiea, J.; Chang, H.C. Skp2 overexpression increases the expression of MMP-2 and MMP-9 and invasion of lung cancer cells (2010), Cancer Lett., 288, 156-161.
Organisms: Homo sapiens
Substrates and products: Gelatin + H2O -> ?
Expression: up-regulated (Skp2 overexpression increases the expression of MMP-9, Sp1 is involved in the induction of MMP-9 by Skp2)
Source tissue: A-549 cell
Molecular weight: 92000 Da (inactive pro-MMP-9, SDS-PAGE)

Takagi, S.; Simizu, S.; Osada, H. RECK negatively regulates matrix metalloproteinase-9 transcription (2009), Cancer Res., 69, 1502-1508.
Organisms: Homo sapiens
Substrates and products: Gelatin + H2O -> ?
Expression: down-regulated (overexpression of reversion-inducing cysteine-rich protein with Kazal motifs in HT-1080 cells decreases MMP-9 mRNA levels, reversion-inducing cysteine-rich protein with Kazal motifs-mediated suppression of MMP-9 promoter activity requires 12-O-tetradecanoylphorbol-13-acetate-responsive element and KB sites)
Source tissue: HT-1080 cell

Massaro, M.; Zampolli, A.; Scoditti, E.; Carluccio, M.A.; Storelli, C.; Distante, A.; De Caterina, R. Statins inhibit cyclooxygenase-2 and matrix metalloproteinase-9 in human endothelial cells: anti-angiogenic actions possibly contributing to plaque stability (2010), Cardiovasc. Res., 86, 311-320.
Organisms: Homo sapiens
Substrates and products: Gelatin + H2O -> ?
Expression: down-regulated (in the human vascular endothelium, simvastatin and atorvastatin (0.0001-0.01 mM) reduce MMP-9 expression and activity)
Source tissue: endothelial cell; saphenous vein endothelial cell; umbilical vein endothelial cell

Mishra, P.K.; Metreveli, N.; Tyagi, S.C. MMP-9 gene ablation and TIMP-4 mitigate PAR-1-mediated cardiomyocyte dysfunction: a plausible role of dicer and miRNA (2010), Cell Biochem. Biophys., 57, 67-76.
Organisms: Mus musculus
Substrates and products: Gelatin + H2O -> ?
Function: physiological function (MMP-9 is involved in cardiomyocytes contractility dysfunction, MMP-9 treatment attenuates the voltage-induced contraction of primary cardiomyocytes)
Source tissue: cardiomyocyte

Lin, C.C.; Kuo, C.T.; Cheng, C.Y.; Wu, C.Y.; Lee, C.W.; Hsieh, H.L.; Lee, I.T.; Yang, C.M. IL-1beta promotes A549 cell migration via MAPKs/AP-1- and NF-kappaB-dependent matrix metalloproteinase-9 expression (2009), Cell. Signal., 21, 1652-1662.
Organisms: Homo sapiens
Substrates and products: Gelatin + H2O -> ?
Expression: up-regulated (the interleukin-1beta-induced MMP-9 gene expression is mediated through the activation of p42/p44 mitogen-activated protein kinase, p38 mitogen-activated protein kinase, and JNK1/2 in A-549 cells. The interleukin-1beta-induced MMP-9 gene expression is also mediated through the translocation of NF-kappaB (p65) into the nucleus and the degradation of IkappaBalpha)
Source tissue: A-549 cell

Enzyme: EC 3.4.24.35: gelatinase B.
Zhao 2009a, Names used: matrix metalloproteinase-9; MMP-9
Bilousova 2009, Names used: matrix metalloproteinase-9; MMP-9
De Stefano 2009, Names used: matrix metalloproteinase-9; MMP-9
Chung 2009, Names used: matrix metalloproteinase-9; MMP-9
Santra 2009, Names used: matrix metalloproteinase-9; MMP9
Castillo 2009, Names used: MMP9
Kwon 2009, Names used: matrix metalloproteinase-9; MMP-9
Dai 2009a, Names used: matrix metalloproteinase-9; MMP-9
Dai 2009b, Names used: matrix metalloproteinase-9; MMP-9
Poyer 2009, Names used: gelatinase B; matrix metalloproteinase-9; MMP-9
Sen 2009, Names used: matrix metalloproteinase-9; MMP-9
Solakivi 2009, Names used: gelatinase B; matrix metalloproteinase-9; MMP-9
Cheng 2009a, Names used: matrix metalloproteinase-9; MMP-9
Leung 2009, Names used: matrix metallopeptidase 9; MMP-9
Ranasinghe 2009, Names used: matrix metalloproteinase-9; MMP-9
Roomi 2009, Names used: 92-kDa gelatinase B; matrix metalloproteinase-9; MMP-9
Acera 2008, Names used: gelatinase B; Matrix metalloproteinase 9; MMP-9
Vairaktaris 2009, Names used: matrix metalloproteinase-9; MMP-9
Carneiro 2009, Names used: gelatinase B; matrix metalloproteinase-9; MMP-9
Lee 2009b, Names used: Matrix metalloproteinase 9; MMP-9
Baba 2009, Names used: matrix metalloproteinase-9; MMP-9
Seeger 2009, Names used: Matrix metalloproteinase 9 [Mus musculus, Homo sapiens]; MMP9 [Mus musculus, Homo sapiens]
Higashimoto 2009, Names used: matrix metalloproteinase-9; MMP-9
Barlas 2009, Names used: matrix metalloproteinase-9; MMP-9
Borthwick 2009, Names used: matrix metalloproteinase-9; MMP-9
Yeh 2009, Names used: matrix metalloproteinase-9; MMP-9
Meng 2009, Names used: Matrix metalloproteinase 9; MMP-9
Sander 2009, Names used: matrix metalloproteinase-9; MMP-9
Romana-Souza 2009, Names used: matrix metalloproteinase-9; MMP-9
Yanti 2009a, Names used: matrix metalloproteinase-9; MMP-9
Piao 2009, Names used: matrix metalloproteinase-9; MMP-9
Hamada 2009, Names used: Matrix metalloproteinase 9; MMP-9
Garg 2009, Names used: matrix metalloproteinase-9; MMP-9
Grierson 2010, Names used: Matrix metalloproteinase 9; MMP-9
Lee 2009c, Names used: Matrix metalloproteinase 9; MMP-9
Zyada 2009, Names used: matrix metalloproteinase-9; MMP-9
Choi 2010a, Names used: Matrix metalloproteinase 9; MMP-9; Type IV collagen metalloproteinase
Huang 2009a, Names used: matrix metalloproteinase-9; MMP-9
Chang 2009, Names used: matrix metalloproteinase-9; MMP-9
Jung 2010, Names used: matrix metalloproteinase-9; MMP-9
Gessi 2010, Names used: matrix metalloproteinase-9; MMP-9
Yanti 2009b, Names used: matrix metalloproteinase-9; MMP-9
Xue 2010, Names used: matrix metalloproteinase-9; MMP-9
Wang 2009, Names used: gelatinase; matrix metalloproteinase-9; MMP-9
Tan 2010, Names used: 92 kDa type IV collagenase proMMP-9; gelatinase B; matrix metalloproteinase-9; MMP-9
Hung 2010, Names used: matrix metalloproteinase-9; MMP-9
Takagi 2009a, Names used: 92-kDa Type IV collagenase; MMP-9
Massaro 2010, Names used: matrix metalloproteinase-9; MMP-9
Mishra 2010, Names used: matrix metalloproteinase-9; MMP-9
Lin 2009b, Names used: matrix metalloproteinase-9; MMP-9